Cholesterol degradation in Mus musculus (Mouse)

Class: Steroid metabolism

Member: Sterol 26-hydroxylase, mitochondrial, gene Cyp27a1, UniProt Q9DBG1, EC 1.14.15.15
  5beta-cholestane-3alpha,7alpha,12alpha-triol + 6 reduced [adrenodoxin] + 3 O2 + 5 H(+) => (25R)-3alpha,7alpha,12alpha-trihydroxy-5beta-cholestan-26-oate + 6 oxidized [adrenodoxin] + 4 H2O [RHEA:34631]
  cholestanol + 2 reduced [adrenodoxin] + O2 + 2 H(+) => (25R)-26-hydroxycholestanol + 2 oxidized [adrenodoxin] + H2O [RHEA:53812]
  (25R)-3beta-hydroxycholest-5-en-7-one-26-al + 2 reduced [adrenodoxin] + O2 + H(+) => (25R)-3beta-hydroxycholest-5-en-7-one-26-oate + 2 oxidized [adrenodoxin] + H2O [RHEA:47380]
  (25R)-3beta,26-dihydroxycholest-5-en-7-one + 2 reduced [adrenodoxin] + O2 + 2 H(+) => (25R)-3beta-hydroxycholest-5-en-7-one-26-al + 2 oxidized [adrenodoxin] + 2 H2O [RHEA:47376]
  7-oxocholesterol + 2 reduced [adrenodoxin] + O2 + 2 H(+) => (25R)-3beta,26-dihydroxycholest-5-en-7-one + 2 oxidized [adrenodoxin] + H2O [RHEA:47344] PMID:30340023
  calciol + 2 reduced [adrenodoxin] + O2 + 2 H(+) => calcidiol + 2 oxidized [adrenodoxin] + H2O [RHEA:46588]
  (25R)-5beta-cholestane-3alpha,7alpha,12alpha,26-tetrol + 2 reduced [adrenodoxin] + O2 + 2 H(+) => (25R)-3alpha,7alpha,12alpha-trihydroxy-5beta-cholestan-26-al + 2 oxidized [adrenodoxin] + 2 H2O [RHEA:40231]
  2 reduced [adrenodoxin] + cholesterol + O2 + 2 H(+) => (25R)-cholest-5-ene-3beta,26-diol + 2 oxidized [adrenodoxin] + H2O [RHEA:46400]
  (25R)-3beta,4beta-dihydroxycholest-5-en-26-al + 2 reduced [adrenodoxin] + O2 + H(+) => (25R)-3beta,4beta-dihydroxycholest-5-en-26-oate + 2 oxidized [adrenodoxin] + H2O [RHEA:46436]
  (25R)-4beta,26-dihydroxycholesterol + 2 reduced [adrenodoxin] + O2 + 2 H(+) => (25R)-3beta,4beta-dihydroxycholest-5-en-26-al + 2 oxidized [adrenodoxin] + 2 H2O [RHEA:46432]
  4beta-hydroxycholesterol + 2 reduced [adrenodoxin] + O2 + 2 H(+) => (25R)-4beta,26-dihydroxycholesterol + 2 oxidized [adrenodoxin] + H2O [RHEA:46428]
  (25R)-3beta-hydroxy-5-cholesten-26-al + 2 reduced [adrenodoxin] + O2 + H(+) => (25R)-3beta-hydroxy-5-cholestenoate + 2 oxidized [adrenodoxin] + H2O [RHEA:45236]
  (25R)-cholest-5-ene-3beta,26-diol + 2 reduced [adrenodoxin] + O2 + 2 H(+) => (25R)-3beta-hydroxy-5-cholesten-26-al + 2 oxidized [adrenodoxin] + 2 H2O [RHEA:46092]
  (25R)-3alpha,7alpha,12alpha-trihydroxy-5beta-cholestan-26-al + 2 reduced [adrenodoxin] + O2 + H(+) => (25R)-3alpha,7alpha,12alpha-trihydroxy-5beta-cholestan-26-oate + 2 oxidized [adrenodoxin] + H2O [RHEA:34627]
  5beta-cholestane-3alpha,7alpha,12alpha-triol + 2 reduced [adrenodoxin] + O2 + 2 H(+) => (25R)-5beta-cholestane-3alpha,7alpha,12alpha,26-tetrol + 2 oxidized [adrenodoxin] + H2O [RHEA:14373]
  Cofactors: heme
  Location: Mitochondrion inner membrane; Peripheral membrane protein
  Evidence for the pathway: by similarity
Member: 24-hydroxycholesterol 7-alpha-hydroxylase, gene Cyp39a1, UniProt Q9JKJ9, EC 1.14.14.26
  (24S)-hydroxycholesterol + reduced [NADPH--hemoprotein reductase] + O2 = (24S)-7alpha-dihydroxycholesterol + oxidized [NADPH--hemoprotein reductase] + H2O + H(+) [RHEA:46124] PMID:10748047
  Cofactors: heme
  Location: Endoplasmic reticulum membrane; Multi-pass membrane protein. Microsome membrane; Multi-pass membrane protein
  Function: A cytochrome P450 monooxygenase involved in neural cholesterol clearance through bile acid synthesis. Catalyzes 7-alpha hydroxylation of (24S)-hydroxycholesterol, a neural oxysterol that is metabolized to bile acids in the liver (PubMed:10748047). Mechanistically, uses molecular oxygen inserting one oxygen atom into a substrate, and reducing the second into a water molecule, with two electrons provided by NADPH via cytochrome P450 reductase (CPR; NADPH-ferrihemoprotein reductase) (PubMed:10748047).
  Evidence for the pathway: by similarity
Member: Cholesterol 24-hydroxylase, gene Cyp46a1, UniProt Q9WVK8, EC 1.14.14.25
  cholesterol + reduced [NADPH--hemoprotein reductase] + O2 => (24S)-hydroxycholesterol + oxidized [NADPH--hemoprotein reductase] + H2O + H(+) [RHEA:22716] PMID:10377398, PMID:28190002
  cholestanol + reduced [NADPH--hemoprotein reductase] + O2 => (24S)-hydroxycholestanol + oxidized [NADPH--hemoprotein reductase] + H2O + H(+) [RHEA:53808] PMID:28190002
  7-dehydrocholesterol + reduced [NADPH--hemoprotein reductase] + O2 => cholesta-5,7-dien-3beta,24S-diol + oxidized [NADPH--hemoprotein reductase] + H2O + H(+) [RHEA:53244]
  7-dehydrocholesterol + reduced [NADPH--hemoprotein reductase] + O2 => cholesta-5,7-dien-3beta,25-diol + oxidized [NADPH--hemoprotein reductase] + H2O + H(+) [RHEA:53240]
  desmosterol + reduced [NADPH--hemoprotein reductase] + O2 => (24Z),26-hydroxydesmosterol + oxidized [NADPH--hemoprotein reductase] + H2O + H(+) [RHEA:53236]
  desmosterol + reduced [NADPH--hemoprotein reductase] + O2 => (24S)-25-epoxycholesterol + oxidized [NADPH--hemoprotein reductase] + H2O + H(+) [RHEA:53232]
  4beta-hydroxycholesterol + reduced [NADPH--hemoprotein reductase] + O2 => 4beta,24S-dihydroxycholesterol + oxidized [NADPH--hemoprotein reductase] + H2O + H(+) [RHEA:46392]
  (24S)-hydroxycholesterol + reduced [NADPH--hemoprotein reductase] + O2 => (24S,25R)-24,26-dihydroxycholesterol + oxidized [NADPH--hemoprotein reductase] + H2O + H(+) [RHEA:46388]
  (24S)-hydroxycholesterol + reduced [NADPH--hemoprotein reductase] + O2 => 24S,25-dihydroxycholesterol + oxidized [NADPH--hemoprotein reductase] + H2O + H(+) [RHEA:46384]
  7alpha-hydroxycholesterol + reduced [NADPH--hemoprotein reductase] + O2 => (24S)-7alpha-dihydroxycholesterol + oxidized [NADPH--hemoprotein reductase] + H2O + H(+) [RHEA:46380]
  progesterone + reduced [NADPH--hemoprotein reductase] + O2 => 17alpha-hydroxyprogesterone + oxidized [NADPH--hemoprotein reductase] + H2O + H(+) [RHEA:46308]
  testosterone + reduced [NADPH--hemoprotein reductase] + O2 => 16beta,17beta-dihydroxyandrost-4-en-3-one + oxidized [NADPH--hemoprotein reductase] + H2O + H(+) [RHEA:46304]
  testosterone + reduced [NADPH--hemoprotein reductase] + O2 => 2-hydroxytestosterone + oxidized [NADPH--hemoprotein reductase] + H2O + H(+) [RHEA:46300]
  testosterone + reduced [NADPH--hemoprotein reductase] + O2 => 6beta,17beta-dihydroxyandrost-4-en-3-one + oxidized [NADPH--hemoprotein reductase] + H2O + H(+) [RHEA:46296]
  Cofactors: heme
  Location: Endoplasmic reticulum membrane; Single-pass membrane protein. Microsome membrane; Single-pass membrane protein. Postsynapse. Presynapse. Cell projection, dendrite
  Evidence for the pathway: curator inference (PMID:28190002)
Member: Cytochrome P450 7A1, gene Cyp7a1, UniProt Q64505, EC 1.14.14.26, 1.14.14.23
  cholesterol + reduced [NADPH--hemoprotein reductase] + O2 => 7alpha-hydroxycholesterol + oxidized [NADPH--hemoprotein reductase] + H2O + H(+) [RHEA:21812]
  4beta-hydroxycholesterol + reduced [NADPH--hemoprotein reductase] + O2 => 4beta,7alpha-dihydroxycholesterol + oxidized [NADPH--hemoprotein reductase] + H2O + H(+) [RHEA:46120]
  lathosterol + reduced [NADPH--hemoprotein reductase] + O2 => 7alpha,8alpha-epoxy-5alpha-cholestan-3beta-ol + oxidized [NADPH--hemoprotein reductase] + H2O + H(+) [RHEA:53256]
  lathosterol + reduced [NADPH--hemoprotein reductase] + O2 => 5alpha-cholestan-7-oxo-3beta-ol + oxidized [NADPH--hemoprotein reductase] + H2O + H(+) [RHEA:53252]
  7-dehydrocholesterol + reduced [NADPH--hemoprotein reductase] + O2 => 7-oxocholesterol + oxidized [NADPH--hemoprotein reductase] + H2O + H(+) [RHEA:53248]
  (24S)-hydroxycholesterol + reduced [NADPH--hemoprotein reductase] + O2 => (24S)-7alpha-dihydroxycholesterol + oxidized [NADPH--hemoprotein reductase] + H2O + H(+) [RHEA:46124]
  (24R)-hydroxycholesterol + reduced [NADPH--hemoprotein reductase] + O2 => (24R)-7alpha-dihydroxycholesterol + oxidized [NADPH--hemoprotein reductase] + H2O + H(+) [RHEA:16093]
  Cofactors: heme
  Location: Endoplasmic reticulum membrane; Single-pass membrane protein. Microsome membrane; Single-pass membrane protein
  Evidence for the pathway: by similarity
